A lipid-related gene of Saccharomyces cerevisiae S288c (LIPID MAPS Proteome Database).

EC Number: 2.7.11.1;
Catalytic Activity: ATP + a protein = ADP + a phosphoprotein.
Function: Involved in budding and cytokinesis.
Similarity: Belongs to the protein kinase superfamily. STE Ser/Thr protein kinase family. STE20 subfamily
Similarity: Belongs to the protein kinase superfamily. STE Ser/Thr protein kinase family. STE20 subfamily. {ECO:0000305}.
Similarity: Contains 1 CRIB domain. {ECO:0000255 PROSITE- ProRule:PRU00057}.
Similarity: Contains 1 PH domain. {ECO:0000255 PROSITE- ProRule:PRU00145}.
Similarity: Contains 1 protein kinase domain
Similarity: Contains 1 protein kinase domain. {ECO:0000255 PROSITE-ProRule:PRU00159}.
Subunit: Interacts with CDC42.

Name of this entry: CLA4, Cla4p (Saccharomyces cerevisiae S288c).